STE14, Ste14p (Saccharomyces cerevisiae S288c)

Lipid-related gene in the LIPID MAPS Proteome Database (LMP006862). Gene ID 852019. UniProt P32584.

Synonyms: -
Alternate names: Ste14p
EC Number: 2.1.1.100
Catalytic Activity: S-adenosyl-L-methionine + protein C-terminal S-farnesyl-L-cysteine = S-adenosyl-L-homocysteine + protein C- terminal S-farnesyl-L-cysteine methyl ester.
Function: Mediates C-terminal methylation of the isoprenylated C- terminal cysteine in A-factor mating pheromone and Ras proteins. {ECO:0000269 PubMed:8289819}.
Similarity: Belongs to the class VI-like SAM-binding methyltransferase superfamily. Isoprenylcysteine carboxyl methyltransferase family. {ECO:0000305}.
Subcellular Location: Membrane {ECO:0000305}; Multi-pass membrane protein {ECO:0000305}.
KEGG pathways: Terpenoid backbone biosynthesis
GO function: protein C-terminal S-isoprenylcysteine carboxyl O-methyltransferase activity (IDA)
GO process: C-terminal protein methylation (IMP); peptide pheromone maturation (IMP); response to pheromone (IEA)
GO component: endoplasmic reticulum membrane (IDA); integral component of membrane (IEA); nuclear inner membrane (IMP)
Domains: Isoprenylcysteine carboxyl methyltransferase; Protein-S-isoprenylcysteine O-methyltransferase